A compound

Properties:
Formula: C40H54O3
Exact mass: 582.4073
Mol weight: 582.85

Reactions:
3'-Hydroxyechinenone + 2 Reduced ferredoxin + H+ + Oxygen <=> this compound + 2 Oxidized ferredoxin + H2O (R07569, EC 1.14.15.24)
3-Hydroxyechinenone + 2 Reduced ferredoxin + H+ + Oxygen <=> this compound + 2 Oxidized ferredoxin + H2O (R07570, EC 1.14.15.24)
Zeaxanthin + 2 Reduced acceptor + 2 Oxygen <=> this compound + 2 Acceptor + 3 H2O (R07571, EC 1.14.99.64)
this compound + 2 Reduced acceptor + 2 Oxygen <=> Astaxanthin + 2 Acceptor + 3 H2O (R07573, EC 1.14.99.64)

Pathways:
Carotenoid biosynthesis (map00906)
Metabolic pathways (map01100)
Biosynthesis of secondary metabolites (map01110)

Classification:
Lipids > PR  Prenol lipids > PR01 Isoprenoids > PR0107 C40 isoprenoids (tetraterpenes)

Name of this compound: Adonixanthin
KEGG compound C15968
Also called: 4-Ketozeaxanthin; 3,3'-Dihydroxy-beta,beta-carotene-4-one

Cross-references:
PubChem: 47205281
ChEBI: 80217
LIPIDMAPS: LMPR01070016
KNApSAcK: C00000917
NIKKAJI: J652.204A
